MNXR102652: Phylloquinone transport

Reaction: phylloquinone [side 1] + H(+) [side 1] + ADP [side 1] + phosphate [side 1] = phylloquinone [side 2] + ATP [side 1] + H2O [side 1]
Mass and charge balanced. Transport between compartments.
Compounds:
- phylloquinone (MNXM1364296; chebi:18067), C31H46O2, charge 0, SMILES CC1=C(C/C=C(\C)CCC[C@H](C)CCC[C@H](C)CCCC(C)C)C(=O)C2=C(C=CC=C2)C1=O
- H(+) (MNXM1; mnx:PROTON), H, charge 1, SMILES [H+]
- ADP (MNXM40333; chebi:456216), C10H12N5O10P2, charge -3, SMILES NC1=NC=NC2=C1N=CN2[C@@H]1O[C@H](COP(=O)([O-])OP(=O)([O-])[O-])[C@@H](O)[C@H]1O
- phosphate (MNXM9; chebi:43474), HO4P, charge -2, SMILES [H]OP(=O)([O-])[O-]
- ATP (MNXM3; chebi:30616), C10H12N5O13P3, charge -4, SMILES NC1=NC=NC2=C1N=CN2[C@@H]1O[C@H](COP(=O)([O-])OP(=O)([O-])OP(=O)([O-])[O-])[C@@H](O)[C@H]1O
- H2O (WATER; mnx:WATER), H2O, charge 0, SMILES [H]O[H]

The same reaction in each source database:
- BiGG PHYQt (Phylloquinone transport): ADP C10H12N5O10P2 [cytosol] + H+ [cytosol] + Phosphate [cytosol] + Phylloquinone [cytosol] = ATP C10H12N5O13P3 [cytosol] + H2O H2O [cytosol] + Phylloquinone [extracellular]
- VMH PHYQt: Water [cytosol] + ATP [cytosol] + phylloquinone [extracellular] => h [cytosol] + ADP [cytosol] + hydrogenphosphate [cytosol] + phylloquinone [cytosol]
